(Gal)1 (Glc)2
KEGG glycan G08095

Properties
* Mass: 504.4
* Composition: (Gal)1 (Glc)2

Cross-references
* CCSD
* GlyTouCan: G06172YF
* JCGGDB: JCGG-STR013714
